A biosynthetic gene cluster
Organism: Burkholderia thailandensis E444 (NCBI taxon 1249662)
Biosynthetic class: ribosomal, unmodified
Locus: CP004117.1, positions 1016145-1020660
Annotation: completeness unknown, quality questionable.

Genes, in cluster order
- BTJ_873 (AHI78086.1; 47 aa, + strand): hypothetical protein
- BTJ_874 (AHI79402.1; 241 aa, + strand): transglutaminase-like superfamily protein. predicted role: biosynthetic; domains Lasso_Fused_RRE, PF13471
- BTJ_875 (AHI77932.1; 535 aa, + strand): asparagine synthase family protein. predicted role: biosynthetic; domains lasso, Asn_synthase
- BTJ_876 (AHI77484.1; 589 aa, + strand): ABC transporter family protein. predicted role: transport

References: PMID 18671394

This cluster makes capistruin (MIBiG BGC0000572).

Compounds
- capistruin: bioactivity: antibacterial